Candidate Mus musculus genes, from OCR of the figure and alias matching: Msc, pl, wd

Caption: The figure shows the consensus tree of sarcoma subtypes. We use expression data of 251 sarcoma samples classified into the types shown in . The tree is rooted with expression data of human embryonic stem cells (hESCs). We also include expression data of human mesenchymal stem cells (hMSC) and of fully differentiated normal adipocytes. The differentiation pathway from hESC to fully differentiated adipocytes is indicated in purple, and the pink dots represent the common ancestors of (sets of) subtypes. The boxed numbers specify the bootstrap values of branches. The phylogeny ranks the sarcoma subtypes according to their dissimilarity from stem cells as leiomyosarcoma, malignant fibrous histiocytoma, myxofibrosarcoma, followed by the liposarcoma subtypes dedifferentiated liposarcoma, pleomorphic, myxoid/round-cell, and well-differentiated liposarcoma. Lipoma is identified as the subtype most dissimilar from stem cells.
Paper: A Differentiation-Based Phylogeny of Cancer Subtypes. Markus Riester, et al. PLoS Comput Biol. 2010 May;6(5):e1000777. PMC2865519, F5
Pathway figure: A Differentiation-Based Phylogeny of Cancer Subtypes
